MNXR202065: reaction in the MetaNetX namespace

Reaction: tRNA(Pro) + L-alanine = L-alanyl-tRNA(Pro) + H2O
Not balanced or not checked.
Compounds:
- tRNA(Pro) (MNXM1091292; rheaG:9702)
- L-alanine (MNXM1105732; chebi:57972), C3H7NO2, charge 0, SMILES C[C@H]([NH3+])C(=O)[O-]
- L-alanyl-tRNA(Pro) (MNXM1563393; rheaG:18354)
- H2O (WATER; mnx:WATER), H2O, charge 0, SMILES [H]O[H]

The same reaction in each source database:
- Rhea 74243: L-alanyl-tRNA(Pro) + H2O = tRNA(Pro) + L-alanine + H(+)
